Pathway figure: PFAM biosynthesis
Paper: Primary fatty amides in plasma associated with brain amyloid burden, hippocampal volume, and memory in the European Medical Information Framework for Alzheimer’s Disease biomarker discovery cohort. Min Kim, et al. Alzheimers Dement. ;15(6):817-827. PMC6849698, F4
Text mining of the figure suggests these Mus musculus genes: Faah, Mp, H20

Caption: PFAM biosynthesis. PFAM biosynthesis route is not clearly defined with possible routes including the direct conjugation of ammonia to a fatty acid as catalyzed by FAAH [], a pathway that might be unfavorable in vivo []. The cytochrome c catalyzed reaction of ammonia with oleoyl-Coenzyme A to produce oleamide and coenzyme A was reported as one possible in vivo route for oleamide []. Peptidylglycine α-amidating monooxgenase-catalyzed cleavage of N-fatty acid glycines to the PFAMs has been proven in vivo []. Abbreviations: FAAH, fatty acid amide hydrolase; NAAA, N-acylethanolamine-hydrolyzing acid amidase.
